S-(hydroxymethyl)glutathione dehydrogenase (SFA1, YDL168W, UniProt P32771); also called Alcohol dehydrogenase SFA, Glutathione-dependent formaldehyde dehydrogenase, FALDH, FDH, FLD, GSH-FDH

Organism: Saccharomyces cerevisiae S288C
EC: 1.1.1.284, 1.1.1.1, 1.1.1.-
General function: Involved in zinc ion binding
Specific function: Oxidizes long-chain alcohols and, in the presence of glutathione, is able to oxidize formaldehyde. Is responsible for yeast resistance to formaldehyde

Pathways:
Methane metabolism (ec00680)

Metabolites:
Acetaldehyde; NAD; Phenylacetaldehyde; NADH; Glutathione; S-(Hydroxymethyl)glutathione; S-Formylglutathione; Formaldehyde; Indoleacetaldehyde; NAD(+); isobutyraldehyde; 2-Methylbutanal; 3-methylbutanal; 2-methylbutan-1-ol; isoamylol; isobutanol; tryptophol; hydron; Ethanol

Gene Ontology:
Function: S-(hydroxymethyl)glutathione dehydrogenase activity; catalytic activity; binding; ion binding; cation binding; metal ion binding; transition metal ion binding; oxidoreductase activity; zinc ion binding; oxidoreductase activity, acting on CH-OH group of donors; oxidoreductase activity, acting on the CH-OH group of donors, NAD or NADP as acceptor
Process: monohydric alcohol metabolic process; metabolic process; ethanol metabolic process; ethanol oxidation; oxidation reduction; small molecule metabolic process; alcohol metabolic process

References:
PMID 8483449, PMID 9169867, PMID 14562106